# T-box(Asn) regulon

Organism: Clostridium difficile 630
Source: RegPrecise 3
Regulator type: RNA regulatory element
Size: 2 genes in 2 operons
Method: comparative genomics reconstruction; positions are relative to the first gene's start codon

Regulated operons:
- asnA. Element: CTTAAAGACTTTGAA... at -306 (score 116.6). Genes: asnA (CD2695): Aspartate--ammonia ligase (EC 6.3.1.1).
- asnS. Element: GATAAATACTGTGAA... at -311 (score 119.6). Genes: asnS (CD2245): Asparaginyl-tRNA synthetase (EC 6.1.1.22).

Biological process: Amino acid metabolism
Effector: Asn-tRNA
Regulator family: RF00230
Regulog: T-box(Asn) - Clostridiaceae
